Pathway: 5-phospho-alpha-D-ribose 1-diphosphate biosynthesis
Organism: Staphylococcus aureus (strain MRSA252)

Class: Metabolic intermediate biosynthesis

Sub-pathway: 5-phospho-alpha-D-ribose 1-diphosphate from D-ribose 5-phosphate (route I)
Step 1 of 1: Ribose-phosphate pyrophosphokinase, gene prs (SAR0501), UniProt Q6GJH1, EC 2.7.6.1
  D-ribose 5-phosphate + ATP = 5-phospho-alpha-D-ribose 1-diphosphate + AMP + H(+) [RHEA:15609]
  Cofactors: Mg(2+)
  Location: Cytoplasm
  Evidence for the pathway: by sequence model
